Heme O biosynthesis in Polynucleobacter necessarius subsp. necessarius (strain STIR1)

Class: Porphyrin-containing compound metabolism

Sub-pathway: heme O from protoheme
Step 1 of 1: Protoheme IX farnesyltransferase, gene ctaB (Pnec_1636), UniProt B1XS75, EC 2.5.1.141
  heme b + (2E,6E)-farnesyl diphosphate + H2O = Fe(II)-heme o + diphosphate [RHEA:28070]
  Location: Cell inner membrane; Multi-pass membrane protein
  Evidence for the pathway: by sequence model
